RRAGD: pathway-derived functional interactions
Reactome functional interaction network. Organism: Homo sapiens.

- RRAGD acts on [activation, same complex, same reaction, shared input] MLST8, MTOR, RPTOR.
- RRAGD acts on [activation] DEPTOR, FKBP1A.
- RRAGD inhibits (-) [inhibition, same complex, shared input] YWHAB.
- RRAGD is acted on by [activation] CASTOR1, CASTOR2, FLCN, FNIP1, FNIP2, SAMTOR, SESN1, SESN2, TSC1, TSC2.
- RRAGD is acted on by [catalysis] AKT1, PRKAA1, PRKAA2, PRKAB1, PRKAB2, PRKAG1, PRKAG2, PRKAG3.
- RRAGD is acted on by [expression control] CEBPB, EP300, STAT3.
- RRAGD is functionally linked, without direction, to [activation, catalysis, inhibition] EIF4E, EIF4EBP1, RPS6KB1.
- RRAGD is functionally linked, without direction, to [activation, inhibition, same complex, same reaction, shared input] AKT1S1.
- RRAGD is functionally linked, without direction, to [activation, inhibition] DEPDC5, ITFG2, KICS2, KPTN, MIOS, NPRL2, NPRL3, SEC13, SEH1L, SZT2, WDR24, WDR59.
- RRAGD is functionally linked, without direction, to [catalysis, inhibition] MAF1.
- RRAGD is functionally linked, without direction, to [same complex, same reaction, shared input] LAMTOR1, LAMTOR2, LAMTOR3, LAMTOR4, LAMTOR5, RHEB, RRAGA, RRAGB, SLC38A9.
- RRAGD is functionally linked, without direction, to [same complex, shared input] ATG101, ATG13, RB1CC1, ULK1.
- RRAGD is functionally linked, without direction, to [same complex] ATP6V0B, ATP6V0C, ATP6V0D1, ATP6V0D2, ATP6V0E1, ATP6V0E2, ATP6V1A, ATP6V1B1, ATP6V1B2, ATP6V1C1, ATP6V1C2, ATP6V1D, ATP6V1E1, ATP6V1E2, ATP6V1F, ATP6V1G1, ATP6V1G2, ATP6V1G3, ATP6V1H, TCIRG1.
- RRAGD is functionally linked, without direction, to [same reaction] RRAGC.
- RRAGD is inhibited by (-) [inhibition] SH3BP4.